Hydrogen sulfide biosynthesis in Buchnera aphidicola subsp. Acyrthosiphon pisum (strain Tuc7)

Class: Sulfur metabolism

Sub-pathway: sulfite from sulfate
Step 1 of 3: Sulfate adenylyltransferase subunit 2, gene cysD (BUAPTUC7_418), UniProt B8D7V4, EC 2.7.7.4
  sulfate + ATP + H(+) = adenosine 5'-phosphosulfate + diphosphate [RHEA:18133]
  Evidence for the pathway: by sequence model
Step 1 of 3: Sulfate adenylyltransferase subunit 1, gene cysN (BUAPTUC7_417), UniProt B8D7V3, EC 2.7.7.4
  sulfate + ATP + H(+) = adenosine 5'-phosphosulfate + diphosphate [RHEA:18133]
  Function: With CysD forms the ATP sulfurylase (ATPS) that catalyzes the adenylation of sulfate producing adenosine 5'-phosphosulfate (APS) and diphosphate, the first enzymatic step in sulfur assimilation pathway. APS synthesis involves the formation of a high-energy phosphoric-sulfuric acid anhydride bond driven by GTP hydrolysis by CysN coupled to ATP hydrolysis by CysD.
  Evidence for the pathway: by sequence model
Step 3 of 3: Phosphoadenosine 5'-phosphosulfate reductase, gene cysH (BUAPTUC7_420), UniProt B8D7V6, EC 1.8.4.8
  [thioredoxin]-disulfide + sulfite + adenosine 3',5'-bisphosphate + 2 H(+) = [thioredoxin]-dithiol + 3'-phosphoadenylyl sulfate [RHEA:11724]
  Location: Cytoplasm
  Function: Catalyzes the formation of sulfite from phosphoadenosine 5'-phosphosulfate (PAPS) using thioredoxin as an electron donor.
  Evidence for the pathway: by sequence model

Sub-pathway: hydrogen sulfide from sulfite (NADPH route)
Step 1 of 1: Sulfite reductase [NADPH] hemoprotein beta-component, gene cysI (BUAPTUC7_421), UniProt B8D7V7, EC 1.8.1.2
  hydrogen sulfide + 3 NADP(+) + 3 H2O = sulfite + 3 NADPH + 4 H(+) [RHEA:13801]
  Cofactors: siroheme, [4Fe-4S] cluster
  Evidence for the pathway: by sequence model
